Thapsigargin
Bos taurus, Comparative Toxicogenomics Database, MeSH D019284

Thapsigargin results in increased expression of protein:
- DDIT3, HSP90B1, HSPA5 (PMID 20071421)
- TP53 (PMID 31339623)

Thapsigargin results in decreased expression of mRNA:
- PTH (PMID 18096993)

Effects on cell and tissue processes:
- 3-Pyridinecarboxylic acid, 1,4-dihydro-2,6-dimethyl-5-nitro-4-(2-(trifluoromethyl)phenyl)-, Methyl ester inhibits the reaction [Thapsigargin results in increased cell death], in Adrenal Medulla, Chromaffin Cells, Cells, Cultured (PMID 15111641)
- ethyl 5-amino-6,7,8,9-tetrahydro-2-methyl-4-phenylbenzo(1,8)naphthyridine-3-carboxylate inhibits the reaction [Thapsigargin results in increased cell death], in Adrenal Medulla, Chromaffin Cells, Cells, Cultured (PMID 15111641)
- Thapsigargin results in increased cell death, in Adrenal Medulla, Chromaffin Cells, Cells, Cultured (PMID 15111641)
- 1-(2-(3-(4-methoxyphenyl)propoxy)-4-methoxyphenylethyl)-1H-imidazole inhibits the reaction [Thapsigargin results in increased manganese ion transmembrane transport], in Adrenal Medulla, Chromaffin Cells, Cells, Cultured (PMID 12183654)
- 1-(2-(3-(4-methoxyphenyl)propoxy)-4-methoxyphenylethyl)-1H-imidazole inhibits the reaction [[Thapsigargin results in increased manganese ion transmembrane transport] which results in increased uptake of Manganese], in Adrenal Medulla, Chromaffin Cells, Cells, Cultured (PMID 12183654)
- 5-nitro-2-(3-phenylpropylamino)benzoic acid inhibits the reaction [Thapsigargin results in increased manganese ion transmembrane transport], in Adrenal Medulla, Chromaffin Cells, Cells, Cultured (PMID 12183654)
- 5-nitro-2-(3-phenylpropylamino)benzoic acid inhibits the reaction [[Thapsigargin results in increased manganese ion transmembrane transport] which results in increased uptake of Manganese], in Adrenal Medulla, Chromaffin Cells, Cells, Cultured (PMID 12183654)
- alpha-naphthoflavone inhibits the reaction [Thapsigargin results in increased manganese ion transmembrane transport], in Adrenal Medulla, Chromaffin Cells, Cells, Cultured (PMID 12183654)
- alpha-naphthoflavone inhibits the reaction [[Thapsigargin results in increased manganese ion transmembrane transport] which results in increased uptake of Manganese], in Adrenal Medulla, Chromaffin Cells, Cells, Cultured (PMID 12183654)
- Econazole inhibits the reaction [Thapsigargin results in increased manganese ion transmembrane transport], in Adrenal Medulla, Chromaffin Cells, Cells, Cultured (PMID 12183654)
- Econazole inhibits the reaction [[Thapsigargin results in increased manganese ion transmembrane transport] which results in increased uptake of Manganese], in Adrenal Medulla, Chromaffin Cells, Cells, Cultured (PMID 12183654)
- Flufenamic Acid inhibits the reaction [Thapsigargin results in increased manganese ion transmembrane transport], in Adrenal Medulla, Chromaffin Cells, Cells, Cultured (PMID 12183654)
- Flufenamic Acid inhibits the reaction [[Thapsigargin results in increased manganese ion transmembrane transport] which results in increased uptake of Manganese], in Adrenal Medulla, Chromaffin Cells, Cells, Cultured (PMID 12183654)
- LOE 908 inhibits the reaction [Thapsigargin results in increased manganese ion transmembrane transport], in Adrenal Medulla, Chromaffin Cells, Cells, Cultured (PMID 12183654)
- LOE 908 inhibits the reaction [[Thapsigargin results in increased manganese ion transmembrane transport] which results in increased uptake of Manganese], in Adrenal Medulla, Chromaffin Cells, Cells, Cultured (PMID 12183654)
- Masoprocol inhibits the reaction [Thapsigargin results in increased manganese ion transmembrane transport], in Adrenal Medulla, Chromaffin Cells, Cells, Cultured (PMID 12183654)
- Masoprocol inhibits the reaction [[Thapsigargin results in increased manganese ion transmembrane transport] which results in increased uptake of Manganese], in Adrenal Medulla, Chromaffin Cells, Cells, Cultured (PMID 12183654)
- Niflumic Acid inhibits the reaction [Thapsigargin results in increased manganese ion transmembrane transport], in Adrenal Medulla, Chromaffin Cells, Cells, Cultured (PMID 12183654)
- Niflumic Acid inhibits the reaction [[Thapsigargin results in increased manganese ion transmembrane transport] which results in increased uptake of Manganese], in Adrenal Medulla, Chromaffin Cells, Cells, Cultured (PMID 12183654)
- Protons inhibits the reaction [Thapsigargin results in increased manganese ion transmembrane transport], in Adrenal Medulla, Chromaffin Cells, Cells, Cultured (PMID 12183654)
- Protons inhibits the reaction [[Thapsigargin results in increased manganese ion transmembrane transport] which results in increased abundance of Manganese], in Adrenal Medulla, Chromaffin Cells, Cells, Cultured (PMID 12183654)
- Thapsigargin results in increased manganese ion transmembrane transport, in Adrenal Medulla, Chromaffin Cells, Cells, Cultured (PMID 12183654)
- [Thapsigargin results in increased manganese ion transmembrane transport] which results in increased abundance of Manganese, in Adrenal Medulla, Chromaffin Cells, Cells, Cultured (PMID 12183654)
- gadolinium chloride inhibits the reaction [Thapsigargin results in increased positive regulation of cytosolic calcium ion concentration], in Adrenal Medulla, Chromaffin Cells, Cells, Cultured (PMID 12183654)
- Thapsigargin inhibits the reaction [ADCYAP1 protein modified form results in increased positive regulation of cytosolic calcium ion concentration], in Adrenal Medulla, Chromaffin Cells, Cells, Cultured (PMID 12183654)
- Thapsigargin inhibits the reaction [KNG1 protein modified form results in increased positive regulation of cytosolic calcium ion concentration], in Adrenal Medulla, Chromaffin Cells, Cells, Cultured (PMID 12183654)
- Thapsigargin results in increased positive regulation of cytosolic calcium ion concentration, in Adrenal Medulla, Chromaffin Cells, Cells, Cultured (PMID 12183654)
